holyrine B (cpd23139) in ModelSEED biochemistry

formula C26H25N4O4, charge 1, mass 456.0; SMILES CC1(O)O[C@@H](n2c3ccccc3c3c4c(c5c6ccccc6[nH]c5c32)CNC4=O)C[C@@H]([NH3+])[C@H]1O; InChIKey LPTYIIOZCJOTKS-FNMALOSOSA-O

MetaCyc CPD-11910

Formed in:
- O2 + 2 H+ + holyrine A => H2O + holyrine B (rxn21229)
- O2 + holyrine A + Donor-H2 <=> H2O + Acceptor + holyrine B (rxn44187)
Consumed in:
- holyrine B => H2O + 3'-O-demethyl-4'-N-demethyl-staurosporine (rxn21227)